D-threonine aldolase
EC 4.1.2.42
Class: Lyases > Carbon-carbon lyases > Aldehyde-lyases
Systematic name: D-threonine acetaldehyde-lyase (glycine-forming)
Also called: D-TA; DTA; low specificity D-TA; low specificity D-threonine aldolase

[Reaction]
(1) D-threonine = glycine + acetaldehyde
(2) D-allo-threonine = glycine + acetaldehyde

[Reactions in KEGG]
D-Threonine <=> Glycine + Acetaldehyde (R08195)
D-Allothreonine <=> Glycine + Acetaldehyde (R08196)

[Substrates]
D-threonine; D-allo-threonine

[Products]
glycine; acetaldehyde

[Pathways]
D-Amino acid metabolism (map00470)
Metabolic pathways (map01100)

[Comment]
A pyridoxal-phosphate protein that is activated by divalent metal cations (e.g. Co2+, Ni2+, Mn2+ or Mg2+) [1,2]. The reaction is reversible, which can lead to the interconversion of D-threonine and D-allo-threonine [1]. Several other D-beta-hydroxy-alpha-amino acids, such as D-beta-phenylserine, D-beta-hydroxy-alpha-aminovaleric acid and D-beta-3,4-dihydroxyphenylserine, can also act as substrate [1].

[Orthologs]
D-threonine aldolase (dta, K19967)

[History]
EC 4.1.2.42 created 2007

[References]
Kataoka M et al. Isolation and characterization of D-threonine aldolase, a pyridoxal-5'-phosphate-dependent enzyme from Arthrobacter sp. DK-38. Eur J Biochem 248:385-93 (1997) PMID:9346293
Liu JQ et al. A novel metal-activated pyridoxal enzyme with a unique primary structure, low specificity D-threonine aldolase from Arthrobacter sp. Strain DK-38. Molecular cloning and cofactor characterization. J Biol Chem 273:16678-85 (1998) PMID:9642221
Liu JQ et al. A new route to L-threo-3-[4-(methylthio)phenylserine], a key intermediate for the synthesis of antibiotics: recombinant low-specificity D-threonine aldolase-catalyzed stereospecific resolution. Appl Microbiol Biotechnol 51:586-91 (1999) PMID:10390816
Liu JQ et al. Gene cloning and overproduction of low-specificity D-threonine aldolase from Alcaligenes xylosoxidans and its application for production of a key intermediate for parkinsonism drug. Appl Microbiol Biotechnol 54:44-51 (2000) PMID:10952004
Liu JQ et al. Diversity of microbial threonine aldolases and their application. J Mol Catal B 10:107-115 (2000)
Paiardini A et al. Threonine aldolase and alanine racemase: novel examples of convergent evolution in the superfamily of vitamin B6-dependent enzymes. Biochim Biophys Acta 1647:214-9 (2003) PMID:12686135
